Solis-perez2019 - A fractional mathematical model of breast cancer competition model (BioModels BIOMD0000000903)

Organism: Homo sapiens
Publication: doi:10.1016/j.chaos.2019.06.027, doi:10.1007/s12591-017-0346-x
Annotated as: NCIT:C4872

A fractional mathematical model of breast cancer competition model Author links open overlay panelJ.E.Solís-PérezaJ.F.Gómez-Aguilar bA.Atanganac
a Tecnológico Nacional de México/CENIDET. Interior Internado Palmira S/N, Col. Palmira, C.P. 62490, Cuernavaca, Morelos, México
b CONACyT-Tecnológico Nacional de México/CENIDET. Interior Internado Palmira S/N, Col. Palmira, C.P. 62490, Cuernavaca, Morelos, México
c Institute for Groundwater Studies, Faculty of Natural and Agricultural Sciences, University of the Free State, Bloemfontein 9300, South Africa
Abstract
In this paper, a mathematical model which considers population dynamics among cancer stem cells, tumor cells, healthy cells, the effects of excess estrogen and the body’s natural immune response on the cell populations was considered. Fractional derivatives with power law and exponential decay law in Liouville–Caputo sense were considered. Special solutions using an iterative scheme via Laplace transform were obtained. Furthermore, numerical simulations of the model considering both derivatives were obtained using the Atangana–Toufik numerical method. Also, random model described by a system of random differential equations was presented. The use of fractional derivatives provides more useful information about the complexity of the dynamics of the breast cancer competition model.

Compartments: compartment (size 1)

Species
- C: initial 737100; BTO:0006293
- T: initial 7.6167e+06; NCIT:C12922
- H: initial 2.5e+07; NCIT:C115935
- I: initial 0; NCIT:C132890
- E: initial 0

Reactions
1. Formation of Stem cell: (nothing) => C
   modifier: E (raises the rate)
   rate = compartment * Function_for_formation_of_Stem_cell(k1, C, M1, p1, E, a1)
   NCIT:C25513
2. Removal of stem cell from the system: C => (nothing)
   modifier: I (raises the rate)
   rate = compartment * Function_for_removal_of_stem_cell_from_the_system(gamma1, I, C)
   NCIT:C64914
3. Induction of tumor cell: (nothing) => T
   modifiers: C (raises the rate), E
   rate = compartment * Function_for_induction_of_tumor_cell(k2, C, M1, T, M2, p2, E, a2)
   NCIT:C25533
4. Removal of tumor cell y immune cell and other immune response: T => (nothing)
   modifier: I (raises the rate)
   rate = compartment * Function_for_removal_of_tumor_cell(n1, T, gamma2, I)
5. Increase in the healthy cell in the system: (nothing) => H
   rate = compartment * Function_for_increase_in_healthy_cell_in_the_system(q, H, M3)
   NCIT:C25533
6. Decrase of healthy cell due to cancer: H => (nothing)
   modifiers: T (raises the rate), E (raises the rate)
   rate = compartment * Function_for_decrease_in_healthy_cell(delta, H, T, p3, E, a3)
   NCIT:C25640
7. Increase in immune cell against tumor: (nothing) => I
   modifier: T (raises the rate)
   rate = compartment * Function_for_increase_in_tumor_cell_against_cancer(s, p, I, T, w)
   NCIT:C25533
8. Decrease in the density of immune cell that provide immune response: I => (nothing)
   modifiers: T (raises the rate), E (raises the rate)
   rate = compartment * Function_for_decrease_in_immune_cell(gamma3, I, T, n2, u, E, v)
   NCIT:C25640
9. Increase in Excess strogen: (nothing) => E
   rate = compartment * Function_for_increase_in_excess_strogen(tau)
   NCIT:C25533
10. Decrease in strogen content: E => (nothing)
   modifiers: C (raises the rate), T (raises the rate), H (raises the rate)
   rate = compartment * Function_for_decrease_in_strogen_content(mu, d1, C, a1, d2, T, a2, d3, H, a3, E)
   NCIT:C25640

Functions
- Function_for_removal_of_stem_cell_from_the_system(gamma1, I, C) = gamma1 * I * C
- Function_for_formation_of_Stem_cell(k1, C, M1, p1, E, a1) = k1 * C * (1 - C / M1) + p1 * C * E / (a1 + C)
- Function_for_increase_in_healthy_cell_in_the_system(q, H, M3) = q * H * (1 - H / M3)
- Function_for_decrease_in_healthy_cell(delta, H, T, p3, E, a3) = delta * H * T + p3 * H * E / (a3 + H)
- Function_for_induction_of_tumor_cell(k2, C, M1, T, M2, p2, E, a2) = k2 * C * C / M1 * (1 - T / M2) + p2 * T * E / (a2 + T)
- Function_for_removal_of_tumor_cell(n1, T, gamma2, I) = n1 * T + gamma2 * I * T
- Function_for_increase_in_excess_strogen(tau) = tau
- Function_for_decrease_in_strogen_content(mu, d1, C, a1, d2, T, a2, d3, H, a3, E) = (mu + d1 * C / (a1 + C) + d2 * T / (a2 + T) + d3 * H / (a3 + H)) * E
- Function_for_increase_in_tumor_cell_against_cancer(s, p, I, T, w) = s + p * I * T / (w + T)
- Function_for_decrease_in_immune_cell(gamma3, I, T, n2, u, E, v) = gamma3 * I * T + n2 * I + u * I * E / (v + E)

Parameters
k1 = 0.75; k2 = 0.514; q = 0.7; M1 = 2.27e+06; M2 = 2.27e+07; M3 = 2.5e+07; gamma1 = 3e-07; gamma2 = 3e-06; gamma3 = 1e-07; p1 = 600; p2 = 0; p3 = 100
a1 = 1.135e+06; a2 = 1.135e+07; a3 = 1.25e+06; n1 = 0.01; n2 = 0.29; delta = 6e-08; s = 13000; p = 0.2; w = 300000; u = 0.2; v = 400; tau = 2700
d1 = 0.01; d2 = 0.01; d3 = 0.01; mu = 0.97